Osteogenesis
Organism: Homo sapiens
Source: UniProt keyword, keyword

Members (38):
BMP1, BMP2, BMP3, BMP4, BMP5, BMP6, BMP7, BMP8A, BMP8B, CHRDL1, CHRDL2, CLEC11A, COL13A1, DDR2, DLX5, ECM1, FSTL3, GDF10, GPM6B, IFITM1, IGF2, IGSF10, KAZALD1, LRRC17, LTF, MGP, MSX2, MT-RNR1, NPPC, NPR2, PDLIM7, PKDCC, SBNO2, SORT1, SUCO, TAPT1, TMEM119, TRAF6